Protein complexes predicted from mass spectrometry experiments, hu.MAP 3.0, confidence level 2 of 6 (1 is the highest)
Organism: Homo sapiens

Complex 05468.1: SCAMP3, LTN1, LMNB1
Complex 05469.1: SLC18B1, TMPRSS11B, RNF167, ADGRE2
Complex 05470.1: HMX2, TLX3, CALB2
Complex 05471.1: ATP9B, TSPAN8, SNX19, SLC30A3
Complex 05472.1: MAP3K13, DNMT1, KLHL20
Complex 05473.1: SPTBN2, ARPC3, GNAI2, BASP1, SPTBN1, DST, SPTAN1
Complex 05474.1: RFPL4A, FAM90A26, BRD4, BRD2, BRD3, FAM90A1
Complex 05475.1: ITGAD, HIGD2A
Complex 05476.1: STK16, RIN3, DOP1B
Complex 05477.1: LARGE1, PLAUR, LAMB3
Complex 05478.1: ARHGAP22, AGAP3
Complex 05479.1: C8A, CCR1, INPP1, AMPD3, EPHX3, CWH43
Complex 05480.1: TGFA, RAB5C, RAC3, RAB5B
Complex 05481.1: PLS3, PLS1, METTL6
Complex 05482.1: MPZL2, HLA-DRB1, HLA-DPB1
Complex 05483.1: IMPDH1, QTGAL, RIMKLA, SLC25A44, TRIM6, SETD4
Complex 05484.1: POTEI, ZNF75A, C1QTNF6, C1QTNF1
Complex 05485.1: MPZL3, TMEM79
Complex 05486.1: RNASE2, RNASE3, RNH1, HOXA6, RNASE4, HOXA4
Complex 05487.1: ANKRD49, ARFGAP3, FKBPL
Complex 05488.1: MATR3, RRP36
Complex 05489.1: GRAP2, GAB1, GAB2
Complex 05490.1: SNX2, ZNF684
Complex 05491.1: TNNI2, PGPEP1
Complex 05492.1: PRKCSH, PPIB, EDA, LRRC59
Complex 05493.1: LY6G6C, CCDC82
Complex 05494.1: ZNF44, TRIB3
Complex 05495.1: ZNF320, CCNDBP1, RPLP0
Complex 05496.1: WNT2, CHRNB1, WLS, TEX29
Complex 05497.1: EIF2S1, EIF2S2, EIF2S3
Complex 05498.1: HYCC2, GNPNAT1, CIMIP5
Complex 05499.1: SLC30A4, PRPF40A, RGS9, RBM25, PRPF40B
Complex 05500.1: C11orf58, ASL, TMEM69, EGLN3, LANCL2, IMPACT
Complex 05501.1: PCDHB12, PCDHB11
Complex 05502.1: RGS14, GNAQ, GNAI1
Complex 05503.1: INSYN2A, EFL1, PRUNE1
Complex 05504.1: GALNT2, CHPT1
Complex 05505.1: SLC39A8, TAOK2
Complex 05506.1: RARS2, C5orf15
Complex 05507.1: MGST1, CD300C, PDCD1LG2
